A lipid-related gene of Mus musculus (LIPID MAPS Proteome Database).

Similarity: Belongs to the FPP/GGPP synthase family.
GO function: poly(A) RNA binding (IEA); transferase activity (IEA)
GO process: isoprenoid biosynthetic process (IEA)
GO component: mitochondrion (IDA); nucleus (IEA)
Domains: Isoprenoid synthase domain; Polyprenyl synthetase

The entry described above is Fdps, farnesyl diphosphate synthetase (Mus musculus).